12,13-dihydroxyoctadeca-9,15-dienoate (cpd23732) in ModelSEED biochemistry

formula C18H31O4, charge -1, mass 312.0; SMILES CC/C=C\CC(O)C(O)C/C=C\CCCCCCCC(=O)[O-]; InChIKey RGRKFKRAFZJQMS-OOHFSOINSA-M

Synonyms: (9Z,15Z)-12,13-dihydroxyoctadeca-9,15-dienoate; (9Z,15Z)-12,13-dihydroxyoctadeca-9,15-dienoic acid; (9Z,15Z)-12,13-dihydroxyoctadecadienoate; 12,13-DiHODE; 12,13-dihydroxyoctadeca-9,15-dienoic acid

MetaCyc CPD-13092

Formed in:
- H2O + 12,13-epoxyoctadeca-9,15-dienoate <=> 12,13-dihydroxyoctadeca-9,15-dienoate (rxn22462)
- O2 + Linolenate + Reduced flavin <=> H+ + Flavin + 12,13-dihydroxyoctadeca-9,15-dienoate (rxn60710)